Relations of Homo sapiens LETM1 in Comparative Toxicogenomics Database, through Pathway Commons
Pathway Commons computed the links between genes from records about chemicals. Many just mean that two genes share a chemical or a treatment in the cited papers.

LETM1 has its expression controlled by PIK3CA [PMID 20453058]; PON1 [PMID 21673326].
LETM1 is affected by 17beta-estradiol [PMID 23019147, 31614463]; 5-aza-2'-deoxycytidine [PMID 17891453]; Bisphenol B [PMID 34186270]; N(alpha)-methyl-L-tryptophan [PMID 31054353]; all-trans-retinoic acid [PMID 33167477]; aristolochic acid A [PMID 33212167]; atrazine [PMID 22378314]; benzo[a]pyrene [PMID 27901495]; benzo[e]pyrene [PMID 30157460]; bisphenol A [PMID 34186270, 37567409]; bisphenol F [PMID 34186270]; cadmium atom [PMID 35301059]; cobalt dichloride [PMID 19320972]; dicrotophos [PMID 28302478]; doxorubicin [PMID 29803840]; hydrogen peroxide [PMID 20044591]; ivermectin [PMID 32959892]; methapyrilene [PMID 30157460]; methyl methanesulfonate [PMID 23649840]; paracetamol [PMID 25704631]; silicon dioxide [PMID 25895662]; sodium arsenite [PMID 28595984, 29361514, 34032870]; tetrahydropalmatine [PMID 20109541]; thapsigargin [PMID 22378314]; trichostatin A [PMID 17891453].
LETM1 is affected by tunicamycin [PMID 22378314]; valproic acid [PMID 23179753, 25979313, 29154799].